Relations of Homo sapiens SNX29P2 in Comparative Toxicogenomics Database, through Pathway Commons

SNX29P2 is affected by FR900359 [PMID 37730182]; N,N-diethyl-m-toluamide [PMID 28991164]; aflatoxin B1 [PMID 27153756, 30157460]; benzo[a]pyrene [PMID 27901495, 30157460]; bisphenol A [PMID 29275510, 31601247]; cadmium atom [PMID 35301059]; fipronil [PMID 28991164]; propofol [PMID 35238236]; silicon dioxide [PMID 23806026]; valproic acid [PMID 29154799].